# PP2A A/C-striatin complex

Organism: Homo sapiens
Source: CORUM
Cell line: transfected NIH 3T3 cells
Purification: coimmunoprecipitation
Reference: PMID 10681496

Since the authors did not specify serine/threonine-protein phosphatase 2A catalytic subunit we used the alpha isoform. Since the authors did not specify serine/threonine-protein phosphatase 2A regulartory subunit we used the alpha isoform.

Subunits (3):
- PPP2CA (protein phosphatase 2 catalytic subunit alpha): Serine/threonine-protein phosphatase 2A catalytic subunit alpha isoform
- STRN (striatin): Striatin
- PPP2R1A (protein phosphatase 2 scaffold subunit Aalpha): Serine/threonine-protein phosphatase 2A 65 kDa regulatory subunit A alpha isoform

Functions: protein dephosphorylation; calcium-mediated signaling
